Physiological functions of immune checkpoints and myocardial protection
From tumor immunotherapy to myocardial injury: A mechanistic discussion of immune checkpoint inhibitor-related myocarditis (Review). Leiyang Dai, et al. Mol Med Rep. 2025 Dec;32(6). PMC12511848, F2

Physiological functions of immune checkpoints and myocardial protection. Physiological functions of immune checkpoints and myocardial protection. PD-1/PD-L1 signaling pathway, immunoregulatory function of CTLA-4 and the co-inhibitory role of LAG-3 are shown

Text mining of the figure suggests these Homo sapiens genes: LAG3, CD28, CD86, CD80, APC
